Regulon: Fur regulon
Species: Neisseria meningitidis MC58
Database: CollecTF
Regulator gene: P0A0S8

Activated targets (3):
- NMB1622: site GATAATAACTATCATTATT at NC_003112.2:1687713-1687731, Beta-gal reporter assay, DNAse footprinting, PSSM site search, S1 nuclease protection, PMID 15130126
- NMB1623: site TATTAGAAGTATCATTTTA at NC_003112.2:1687822-1687840, DNAse footprinting, PSSM site search, S1 nuclease protection, PMID 15130126
- NMB0241: site TCAAATAAGAATCGTTATC at NC_003112.2:246470-246488, DNAse footprinting, PSSM site search, S1 nuclease protection, PMID 15130126

Repressed targets (2):
- NMB0460: site TAAAATAATAATCCTTATC at NC_003112.2:475537-475555, DNAse footprinting, PSSM site search, S1 nuclease protection, PMID 15130126
- NMB0205: site ATATTTTATAAAAGCGAACGATAATCATACGATTAAGC at NC_003112.2:205651-205688, DNAse footprinting, Primer Extension assay, S1 nuclease protection, Visual sequence inspection, PMID 14526014; site CGTATTATAACGTCTATTGTTTTACA at NC_003112.2:205779-205804, DNAse footprinting, Primer Extension assay, S1 nuclease protection, Visual sequence inspection, PMID 14526014
